8-((4-chlorophenyl)thio)cyclic-3',5'-GMP
organism not stated, Comparative Toxicogenomics Database, MeSH C055656

8-((4-chlorophenyl)thio)cyclic-3',5'-GMP results in increased activity of protein:
- PRKG2 (PMID 19359370)
